Pathway figure: DNA damage repair (DDR) system in response to immune checkpoint inhibitor (ICI) therapy
Paper: The role of DNA damage repair (DDR) system in response to immune checkpoint inhibitor (ICI) therapy. Congqi Shi, et al. J Exp Clin Cancer Res. 2022;41:268. PMC9450390, F1
Candidate Homo sapiens genes, from OCR of the figure and alias matching: SSB, GZMA, PRF1, TAM
Candidate Mus musculus genes, from OCR of the figure and alias matching: Ssb, Gzma, Prf1, tch

Caption: DDR pathway disorders contribute to immune recognition and tumor killing by increasing tumor immunogenicity. DDR mutation/inhibition impedes damaged DNA repair, enlarges chromosomal variation, and thus increases the levels of the tumor mutational burden (TMB) and neoantigen load (NAL). This subsequently activates CTLs and NK cells to exert anti-tumor activity via upregulating MHC-I and the antigen presentation process of APCs. This includes DCs and TAMs. At the same time, more tumor infiltrating lymphocytes (TILs) are recruited. (APC: Antigen-presenting cell; CTL: Cytotoxic T lymphocyte; DC: Dendritic cell; DDR: DNA damage repair; DSB: DNA double strand break; GZMA: Granzyme A; IL-2: Interleukin-2; NK cells: Natural killer cells; PRF1: Perforin 1; SSB: DNA single strand break; TAM: Tumor-associated macrophage)
